Pathway: agmatine biosynthesis
Organism: Shewanella baltica (strain OS223)

Class: Amine and polyamine biosynthesis

Sub-pathway: agmatine from L-arginine
Step 1 of 1: Biosynthetic arginine decarboxylase, gene speA (Sbal223_2517), UniProt B8EAI2, EC 4.1.1.19
  L-arginine + H(+) = agmatine + CO2 [RHEA:17641]
  Cofactors: Mg(2+), pyridoxal 5'-phosphate
  Evidence for the pathway: by sequence model
